Protein–protein interaction network generated for shared miRNA target genes after miRNET analysis
The Immunomodulatory Properties of the Human Amnion-Derived Mesenchymal Stromal/Stem Cells Are Induced by INF-γ Produced by Activated Lymphomonocytes and Are Mediated by Cell-To-Cell Contact and Soluble Factors. Matteo Bulati, et al. Front Immunol. 2020;11:54. PMC7028706, F9

Protein–protein interaction network generated for shared miRNA target genes after miRNET analysis. Only genes targeted by at least two differentially expressed miRNAs are shown. Upper images show networks with all interactions between deregulated miRNAs and genes involved in (A) negative regulation of immune system process, (B) cytokine signaling in immune system, and (C) toll-like receptor signaling pathway. (D) Distribution of the top-ranked deregulated miRNAs in the three analyzed pathways. (E) Table summarizing both the top-ranked miRNAs and the top-ranked genes showed in the network analysis. (F) Distribution of the top-ranked target genes in the three analyzed pathways.

Text mining of the figure suggests these Homo sapiens genes: MAFK, COMA, ADA, GRK2, TNF, ADAM17, IFNG, JAK2
